Dolutegravir Action Pathway (SMP0125912)

Organism: Homo sapiens
Category: Metabolite Pathway / Drug Action

Proteins:
Importin subunit alpha-2 (KPNA2, P52292); Solute carrier family 22 member 6 (SLC22A6, Q4U2R8)

Genes in the diagram:
KPNB1

Compounds and other labels in the diagram:
Inhibition

Description:
Dolutegravir is an HIV-1 integrase inhibitor used for the tratement of HIV-1 in combination with other antiretroviral agents. Dolutegravir inhibits HIV integrase by binding to the active site and blocking the strand transfer step of retroviral DNA integration in the host cell. The strand transfer step is essential in the HIV replication cycle and results in the inhibition of viral activity. Dolutegravir is transported into the infected cell then transported into the nucleus via importin nuclear transporter.The viral RNA is injected into the cell then transcribed into viral DNA via reverse transcriptase. It is then transported into the nucleus where it is integrated into the host DNA. Raltegravir inhibits HIV integrase which prevents the viral DNA from being integrated into the host DNA. This prevents viral replication and further progression of the virus.

References:
PMID 19884365, PMID 21381981, PMID 21716073, PMID 21719464, PMID 22380682, PMID 23830355, PMID 24081387, PMID 23824675, PMID 22878423, PMID 24259658, PMID 29126136, PMID 16188882, PMID 7754385, PMID 11735022, PMID 7615630, PMID 7627554